Proposed biosynthetic pathway of very long chain primary alcohol in plants (cuticle and seed coat)
FAR5, a fatty acyl-coenzyme A reductase, is involved in primary alcohol biosynthesis of the leaf blade cuticular wax in wheat (Triticum aestivum L.). Yong Wang, et al. J Exp Bot. 2015 Mar;66(5):1165-1178. PMC4438443, F1

Proposed biosynthetic pathway of very long chain primary alcohol in plants (cuticle and seed coat). FAE, FAR1, FAR4, and CER4 are the wax biosynthetic enzymes from Arabidopsis. ScFAR is the wax biosynthetic enzyme from jojoba. (This figure is available in colour at JXB online.)
